Candidate Homo sapiens genes, from OCR of the figure and alias matching: LPA, PC, PLIN2

Caption: Overview of pathways involved in TAG/LD formation and breakdown. ER-localized enzymes catalyze the synthesis of TAG for incorporation into de novo LDs. LDs may also grow through local synthesis of TAG and phospholipids on the LD surface, lipid exchange with the ER, or through CIDE protein-mediated fusion of two LDs. Ces1d directs LDs from the ER to the VLDL synthetic pathway. CMA-mediated degradation of PLIN2 is an initial event in the breakdown of LDs. Subsequently, ATGL has access to the LD surface and can bind its co-activator CGI-58 to initiate TAG hydrolysis. Lipophagy, which is initiated by numerous RAB proteins, is thought to be responsible for the hydrolysis of size-reduced LDs. Upon lysosomal degradation, FAs are largely effluxed at the plasma membrane. Solid arrows represent metabolite flux and dashed arrows represent signaling.
Paper: Hepatic lipid droplets: A balancing act between energy storage and metabolic dysfunction in NAFLD. Douglas G. Mashek. Mol Metab. 2021 Aug;50:101115. PMC8324678, F1
Pathway figure: Hepatic lipid droplets: A balancing act between energy storage and metabolic dysfunction in NAFLD
